The Transient Receptor Potential Ca2+/Cation Channel (TRP-CC) Family (TC 1.A.4)

Transporter Classification Database family. Class 1: Channels/Pores; subclass 1.A: α-Type Channels. Superfamily: VIC Superfamily.

TRP (transient receptor potential) channels represent a superfamily of cation channels conserved from worms to humans (Vennekens et al. 2012). They comprise seven subfamilies (TRPC, TRPV, TRPM, TRPN, TRPA, TRPP, and TRPML) that can be consider to be in two classes, group I (TRPC/V/M/N/A) and TRPML (TRP MucoLipin) and TRPP (TRP Polycystin) making up group II (Fine et al. 2019). According to Latorre et al. (2009), TRP channels can be grouped into seven subfamilies based on their amino acid sequence homology: (1) the canonical or classic TRPs, (2) the vanilloid receptor TRPs, (3) the melastatin or long TRPs, (4) ankyrin (whose only member is the transmembrane protein 1 [TRPA1]), (5) TRPN after the nonmechanoreceptor potential C (nonpC), and the more distant cousins, the (6) polycystins and (7) mucolipins. Members of the VIC (1.A.1), RIR-CaC (2.A.3) and TRP-CC (1.A.4). Families have similar transmembrane domain structures, but very different cytosolic doman structures (Mio et al. 2008). Because of their role as cellular sensors, polymodal activation and gating properties, many TRP channels are activated by a variety of different stimuli and function as signal integrators (Latorre et al., 2009; Montell, 2005; Ramsey et al., 2006). These mammalian proteins have been tabulated revealing their accepted designations, activators and inhibitors, putative interacting proteins and proposed functions (Clapham, 2007). The founding members of the TRP superfamily are the TRPC (TRP canonical) channels, which can be activated following the stimulation of phospholipase C and/or depletion of internal calcium stores (Montell, 2005). TRPC channels regulate nicotine-dependent behavior (Feng et al., 2006). The intrinsic assembly domains that assure tetrameric TRP channel formation have been reviewed (Schindl and Romanin 2007). They also function by depolarising the membrane potential, which triggers the activation of voltage-gated Ca2+ channels. Structural differences in the extracellular portions, transmembrane domains and the cytoplasmic domains of TRPC channels have been reviewed (Guo and Chen 2019). Cryo-EM has led to an explosion of TRP structures in the last few years (Cao 2020). These structures have confirmed that TRP channels assemble as tetramers and resemble voltage-gated ion channels in their overall architecture. However, each TRP subtype is endowed with a unique set of soluble domains that may confer diverse regulatory mechanisms. TRP channel structures have revealed sites and mechanisms of action of numerous synthetic and natural compounds, as well as those for endogenous ligands such as lipids, Ca2+, and calmodulin (Cao 2020). The role of TRP channels on taste and pain perception has been reviewed (Aroke et al. 2020). Genomic variability in the TRPV1 gene has been associated with alterations in various pain conditions, and polymorphisms of the TRPV1 gene have been associated with alterations in salty taste sensitivity and salt preference (Aroke et al. 2020). The involvement of TRPM channels in human diseases has been reviewed (Jimenez et al. 2020). Interfacial binding sites for cholesterol are present on TRP ion channels (Lee 2019). It has been proposed that there is a close relationship between cholesterol binding and TRP channel function (Méndez-Reséndiz et al. 2020). The endogenous and pharmacological ligand-binding sites of TRP channels and their regulatory mechanisms have been reviewed (Zhao et al. 2021).

Alonso-Carbajo et al. 2017 reviewed the functions of these proteins in human vascular smooth muscle and cardiac striated muscle. The mammalian TRP superfamily includes at least 22 genes grouped into three major subfamilies based on sequence homology: TRPV (vanilloid), TRPC (canonical), and TRPM (melastatin). Three additional subfamilies (the 'distant TRPs'), TRPP (polycystin), TRPML (mucolipin), and TRPA bring the total number of TRP-related proteins to around 30. TRP proteins are six transmembrane-domain polypeptide subunits, and four subunits assemble in the plasma membrane to form functional channels. All TRP channels are cation permeable, and most are not selective for monovalent or divalent ions. However, TRPV5 and TRPV6, display specificity for Ca2+ ions, and TRPM4 and TRPM5 are highly selective for monovalent cations and impermeant to Ca2+. TRP channels are activated by stimuli including changes in pressure, temperature, osmolarity, and intracellular Ca2+. Fatty acids and receptor-dependent vasoconstrictor agonists also activate vascular TRP channels. Most channels assemble from four identical TRP subunits, but when multiple TRP subunits are coexpressed, heteromeric channels can form (Alonso-Carbajo et al. 2017). Over 75 structures of these proteins have been solved by cryo-EM (Madej and Ziegler 2018). They reveal a lack of an apparent general mechanism underlying channel opening and closing. Similarly, the structures reveal a surprising diversity in which chemical ligands bind TRP channels (Hilton et al. 2019). TRP channels in zhikong scallops (Chlamys farreri) are functionally diverse (Peng et al. 2021). TRP ion channels are modulated by phosphoinositide lipids. The capsaicin- and heat-activated receptor, TRPV1, has served as a model for deciphering lipid modulation, which is relevant to understanding how pro-algesic agents enhance channel activity in the setting of inflammatory pain. Identification of a pocket within the TRPV1 transmembrane core has provided initial clues as to how phosphoinositide lipids bind to and regulate the channel. Arnold et al. 2023 showed that this regulatory pocket can accommodate diverse lipid species, including the inflammatory lipid lysophosphatidic acid (LPA), whose actions are determined by their specific modes of binding. Furthermore, an 'empty pocket' channel lacking an endogenous phosphoinositide lipid assumes an agonist-like state, even at low temperature, substantiating the concept that phosphoinositide lipids serve as negative TRPV1 modulators whose ejection from the binding pocket is a critical step towards activation by thermal or chemical stimuli (Arnold et al. 2023).

The mammalian TRPM gene family can be subdivided into distinct categories of cation channels that are either highly permeable for Ca2+ (TRPM3/6/7), nonselective (TRPM2/8), or Ca2+ impermeable (TRPM4/5). TRPM6/7 are fused to alpha-kinase domains, whereas TRPM2 is linked to an ADP-ribose phosphohydrolase (Nudix domain). Phylogenetic evidence suggests that Nudix-linked channels represent an ancestral type of TRPM that is present in various phyla, ranging from protists to humans (Mederos y Schnitzler et al., 2008). The pore-forming segments of invertebrate TRPM2-like proteins display high sequence similarity to those of Ca2+-selective TRPMs. Restoration of only two 'ancient' pore residues in human TRPM2 (Q981E/P983Y) increased (4-fold) its permeability for Ca2+. Conversely, introduction of a 'modern' sequence motif into mouse TRPM7 (E1047Q/Y1049P) resulted in the loss of Ca2+ permeation and a linear TRPM2-like current-voltage relationship (Mederos y Schnitzler et al., 2008). A cooperative knock-on mechanism underpins Ca2+-selective cation permeation in TRPV channels (Ives et al. 2023). Relationships between flexibility and intrinsically disorder regions in thermosensitive TRP channels reveal allosteric effects (Abigail et al. 2023). The roles of TRP channels in metabolism-related diseases have been reviewed (Wu et al. 2024). The roles of TRP channels in wound healing have been reviewed (Grigore et al. 2024).

Volatile anaesthetics (VAs) are the most widely used compounds to induce reversible loss of consciousness and maintain general anaesthesia during surgical interventions. VAs depress central nervous system functions mainly through modulation of ion channels in the neuronal membrane, including 2-pore-domain K+ channels, GABA, NMDA receptors and nociceptive and thermosensitive TRP channels expressed in the peripheral nervous system, including TRPV1, TRPA1, TRPM3 and TRPM8 (Kelemen et al. 2020). Comparison of structures determined of many Trp channels in the absence or presence of activating stimuli revealed similar constrictions in the central ion permeation pathway near the intracellular end of the S6 helices, pointing to a conserved cytoplasmic gate and suggesting that most available Trp channel structures represent non-conducting states (Huffer et al. 2020). Organisms consuming plants use TRP channel agonists as defense mechanisms (Gandhi et al. 2021). Since the expression pattern and ligand sensitivity of TRP channels varies between species, this presents an intriguing evolutionary adaptation to their specific habitat and life cycles. TRP channel levels influence symptoms of patients with pancreatic adenocarcinoma (Chelaru et al. 2022). The blockade of zinc translocation via the inhibition of the TRPC and TRPM channels was shown to be neuroprotective in brain disease (Hong et al. 2023). TRPM4 and TRPM8 channels share related ligand binding pockets that are allosterically coupled to opening of the pore (Huffer et al. 2024).

The TRP-CC family includes a variety of channel/sensors that respond to temperature, touch, pain, osmolarity, pheromones, taste, and other stimuli (Clapham, 2003). It has also been called the store-operated calcium channel (SOC) family. These proteins are the prinicipal components in mechanosensitive channels in vertebrate hair cells (TRPA1; 1.A.4.6.1) and stretch-activated channels in various vertebrate cell types (TRPC1; 1.A.4.1.3) (Barritt and Rychkov, 2005). TRPA1 and TRPC1 may use different mechanisms of activation. (a) The functional TRPA1 channel is probably a tetramer that is composed of four identical TRPA1 polypeptide chains or a mixture of TRPA1 and another channel polypeptide. Each TRPA1 polypeptide has 17 ankyrin repeats at the cytoplasmic amino terminus. It is proposed that these are coupled to motor proteins or other regulatory proteins on the cytoplasmic face of the plasma membrane (Barritt and Rychkov, 2005). In response to the deflection of the mechanosensitive cilia bundle induced by sound, tension on the ankyrin repeat domains or changes in protein-protein interactions are altered and the channel opens to admit Ca2+ and other cations. (b) The functional TRPC1 channel is probably a tetramer that is composed of four identical TRPC1 polypeptides or a mixture of TRPC1 polypeptides and another polypeptide. Although each TRPC1 polypeptide contains 3 or 4 ankyrin domains at the N terminus, it is proposed that these are not directly involved in channel gating. In response to a stimulus, such as stretching of the membrane by an increase in the volume of the cell, the channel opens and admits Ca2+. It is possible that release of Ca2+ from the endoplasmic reticulum that is induced by thapsigargin also acts as a stimulus, which alters cell volume and therefore can activate TRPC1 through changes in tension of the phospholipid bilayer. The activation of TRP channels by polyunsaturated fatty acids has been examined, and residues involved have been identified (Riehle et al. 2018).

Prototypical members of the TRP-CC family include the Drosophila retinal proteins TRP and TRPL (Montell and Rubin, 1989; Hardie and Minke, 1993). The 81 aas integral membrane INAF-B protein forms a complex with TRP channels, and they stabilize each other (Cheng and Nash, 2007). SOC members of the family mediate the entry of extracellular Ca2+ into cells in response to depletion of intracellular Ca2+ stores (Clapham, 1996) and agonist stimulated production of inositol-1,4,5 trisphosphate (IP3). One member of the TRP-CC family, mammalian Htrp3, has been shown to form a tight complex with the IP3 receptor (TC #1.A.3.2.1). This interaction is apparently required for IP3 to stimulate Ca2+ release via Htrp3. The vanilloid receptor subtype 1 (VR1), which is the receptor for capsaicin (the 'hot' ingredient in chili peppers) and serves as a heat-activated ion channel in the pain pathway (Caterina et al., 1997), is also a member of this family, and is activated by cannabinoids (i.e., anandamide) and certain inflammatory metabolites of arachidonate such as prostaglandin E2 (Olah et al., 2001). The stretch-inhibitable non-selective cation channel (SIC) is identical to the vanilloid receptor throughout all of its first 700 residues, but it exhibits a different sequence in its last 100 residues. VR1 and SIC transport monovalent cations as well as Ca2+. VR1 is about 10x more permeable to Ca2+ than to monovalent ions. Ca2+ overload probably causes cell death after chronic exposure to capsaicin (McCleskey and Gold, 1999). Molecular characteristics and expression profiles of nine TRP channels in the brown planthopper, Nilaparvata lugens, have been described (Wang et al. 2021).

The proteins of the TRP-CC family exhibit the same topological organization with a probable KscA-type 3-dimensional structure (Dodier et al., 2004; Dohke et al., 2004). They consist of about 700-800 (VR1, SIC or ECaC) or 1300 (TRP proteins) amino acyl residues with six transmembrane spanners (TMSs) as well as a short hydrophobic 'loop' region between TMSs 5 and 6. This loop region may dip into the membrane and contribute to the ion permeation pathway (Hardie and Minke, 1993). An aspartate residue in the P-loop may form a ring of negative charges that modulate pore properties including ion selectivity and inhibitory characteristics (García-Martínez et al., 2000). VR1 forms homotetramers. In these respects, members of the TRP-CC family resemble those of the VIC family. When one member of the TRP-CC family, the IGF-regulated Ca2+ channel of Mus musculus (TC #1.A.4.2.4), was PSI-BLASTED, it retrieved a partial sequence of a Zea mays K+ channel protein (887 aas; gbY07632) that is clearly a member of the VIC family. The two homologous protein segments of 150 residues were 28% identical, 42% similar with a PSI-BLAST score (without iterations) of 2e6. This observation further suggests a common origin for certain domains in the TRP-CC and VIC families. Some TRP channels are involved in the development of pathological scarification (PS) and directly participate in PS fibrosis and re-epithelialization or indirectly activate immune cells to release cytokines and neuropeptides, which is subdivided into immune inflammation, fibrosis, pruritus and mechanical forces increased (Zheng et al. 2023). This review elaborates on the characteristics of TRP channels, the mechanism of PS, and how TRP channels mediate the development of PS, summarizes the important role of TRP channels in the different pathogenesis of PS and proposes that therapeutic strategies targeting TRP will be important for the prevention and treatment of PS (Zheng et al. 2023).

All members of the vanilloid family of TRP channels (TRPV) possess an N-terminal ankyrin repeat domain (ARD), which regulates calcium uptake and homeostasis. It is essential for channel assembly and regulation. The 1.7 Å crystal structure of the TRPV6-ARD revealed conserved structural elements unique to the ARDs of TRPV proteins. First, a large twist between the fourth and fifth repeats is induced by residues conserved in all TRPV ARDs. Second, the third finger loop is the most variable region in sequence, length and conformation. In TRPV6, a number of putative regulatory phosphorylation sites map to the base of this third finger. The TRPV6-ARD does not assemble as a tetramer and is monomeric in solution (Phelps et al., 2008). Voltage sensing in thermo-TRP channels has been reviewed by Brauchi and Orio, 2011. TRPV were named after the first identified member TRPV1, that is sensitive to the vanillylamide capsaicin. Six TRPV channel subtypes (TRPV1-6) are subdivided into the thermoTRPV (TRPV1-4) and the Ca2+-selective TRPV channels (TRPV5, TRPV6) (Seebohm and Schreiber 2021). They are not primarily voltage gated but have distinct properties and react to several endogenous ligands as well as different gating stimuli such as heat, pH, mechanical stress, and osmotic changes. Their physiological functions are diverse and tissue specific. They serve as sensors for different pain stimuli (heat, pressure, pH) and contribute to the homeostasis of electrolytes, the maintenance of barrier functions and the development of macrophages. Different aspects of their structures, different gating stimuli, expression patterns, physiological-pathological roles and modulating mechanisms of synthetic, natural and endogenous ligands have been reviewed (Seebohm and Schreiber 2021).

The transient receptor potential (TRP) family of ion channels participate in many signaling pathways. TRPV1 functions as a molecular integrator of noxious stimuli, including heat, low pH, and chemical ligands. The 19-A structure of TRPV1 determined by using single-particle electron cryomicroscopy exhibits fourfold symmetry and comprises two distinct regions: a large open basket-like domain, likely corresponding to the cytoplasmic N- and C-terminal portions, and a more compact domain, corresponding to the transmembrane portion (Moiseenkova et al., 2008). The assignment of transmembrane and cytoplasmic regions was supported by fitting crystal structures of the structurally homologous Kv1.2 channel and isolated TRPV1 ankyrin repeats into the TRPV1 structure. TRP channels assemble as tetramers and resemble voltage-gated ion channels in their overall architecture. But beyond the relatively conserved transmembrane core embedded within the lipid bilayer, each TRP subtype appears to be endowed with a unique set of soluble domains that may confer diverse regulatory mechanisms. TRP channel structures reveal sites and mechanisms of action of numerous synthetic and natural compounds, as well as those for endogenous ligands such as lipids, Ca2+, and calmodulin (Cao 2020). Ca2+-selective TRPV channel permeation occurs by a three-binding site knock-on mechanism, whereas a two-binding site knock-on mechanism is observed in non-selective TRPV channels (Ives et al. 2023). Each of the ion binding sites displays greater affinity for Ca2+ over Na+. As such, coupling to an extra binding site in the Ca2+-selective TRPV channels underpins their increased selectivity for Ca2+ over Na+ ions. Furthermore, analysis of all available TRPV channel structures shows that the selectivity filter entrance region is wider for the non-selective TRPV channels, slightly destabilizing ion binding at this site, which is likely to underlie mechanistic decoupling.

Most local anaesthetics used clinically are relatively hydrophobic molecules that gain access to their blocking site on the sodium channel by diffusing into or through the cell membrane. These anaesthetics block sodium channels and the excitability of neurons. Binshtok et al. (2007) tested the possibility that the excitability of primary sensory nociceptor (pain-sensing) neurons could be blocked by introducing the charged, membrane-impermeant lidocaine derivative QX-314 through the pore of the noxious-heat-sensitive TRPV1 channel (TC #1.A.4.2.1). They found that charged sodium-channel blockers can be targeted into nociceptors by the application of TRPV1 agonists to produce a pain-specific local anaesthesia. QX-314 applied externally had no effect on the activity of sodium channels in small sensory neurons when applied alone, but when applied in the presence of the TRPV1 agonist capsaicin, QX-314 blocked sodium channels and inhibited excitability (Binshtok et al., 2007).

The amino termini of TRP-CC proteins normally contain a proline-rich region and one or more ankyrin domains. VR1, for example, exhibits three such repeat domains in its amino terminal hydrophilic segment (432 amino acids). It also has a hydrophilic C-terminus that lacks recognizable motifs. The sequence similarity between VR1 and other TRP-CC family proteins is within and adjacent to the sixth TMS, including the hydrophobic 'loop' region. Unlike other TRP-CC family members, VR1 is not a SOC. Mammals appear to have multiple VR1 homologues. Fingerprint residues in TRP channels have been identified (Cabezas-Bratesco et al. 2022), revealing a conserved set of residues. This fingerprint is composed of twelve residues localized at equivalent three-dimensional positions in TRP channels from the different subtypes. These amino acids are arranged in three groups, connected by a set of aromatics located at the core of the transmembrane structure. Differences in the connectivities between these different groups of residues harbor the apparent differences in coupling strategies used by TRP subgroups (Cabezas-Bratesco et al. 2022).

One member of the TRP-CC family, TRP-PLIK (1862 aas; AF346629), has been implicated in the regulation of cell division. It has an N-terminal TRP-CC-like sequence and a C-terminal protein kinase-like sequence. It was shown to autophosphorylate and exhibits an ATP phosphorylation-dependent, non-selective, Ca2+-permeable, outward rectifying conductance (Runnels et al., 2001). Another long homologue, Melastatin, is associated with melanocytic tumor progression whereas another homologue, MTR1, is associated with Beckwith-Wiedemann syndrome and a predisposition for neoplasia. Each of these proteins may be present in the cell as several splice variants.

The rabbit kidney epithelial Ca2+ channel, ECaC, is a Ca2+-selective cation channel with monovalent cation transport activity sensitive to strong inhibition by low concentrations of Ca2+ or Mg2+. ECaC is >100 x more permeable to Ca2+ than Na+. Mutation of D542 to alanine (D542A) (not present in the TRP-CC homologue) abolishes Ca2+ permeation and divalent cation inhibition of monovalent cation permeation. The mutation does not inhibit the latter transport activity. The D542K mutation generates a nonfunctional channel. Thus, a single residue determines the characteristic cation selectivity of ECaC.

The ability to detect variations in humidity is critical for many animals. Birds, reptiles and insects all show preferences for specific humidities that influence their mating, reproduction and geographic distribution. Because of their large surface area to volume ratio, insects are particularly sensitive to humidity, and its detection can influence their survival. Two types of hygroreceptors exist in insects: one responds to an increase (moist receptor) and the other to a reduction (dry receptor) in humidity. Although previous data indicated that mechanosensation might contribute to hygrosensation, the cellular basis of hygrosensation and the genes involved in detecting humidity remain unknown. To understand better the molecular bases of humidity sensing,(Liu et al., 2007b) investigated several genes encoding channels associated with mechanosensation, thermosensing or water transport. They identified two Drosophila melanogaster transient receptor potential channels needed for sensing humidity: CG31284, named water witch (wtrw), which is required to detect moist air, and nanchung (nan), which is involved in detecting dry air. Neurons associated with specialized sensory hairs in the third segment of the antenna express these channels. Neurons expressing wtrw and nan project to central nervous system regions associated with mechanosensation (Liu et al., 2007b). The six TRP channels of dinoflagelates do not appear to be mechanoreceptors but rather are components of a mechanotransduction signaling pathway and may be activated via a PLC-dependent mechanism (Lindström et al. 2017).

TRP channels are calcium-permeable nonselective cation channels with six TMS domains and a putative pore loop between TMSs 5 and 6 (Hu et al., 2012). About 28 mammalian TRP channels have been identified, with different numbers of splicing variants for each channel gene. TRP channels have been classified into six different subgroups, including TRPV (1-6), TRPM (1-8), TRPC (1-7), TRPA1, TRPP (1-3), and TRPML (1-3), according to their sequence similarities. In general, TRP channels are involved in calcium handling (e.g., intracellular calcium mobilization and calcium reabsorption) and a broad range of sensory modalities, including pain, temperature, taste, etc. TRP channelopathies are part of important mechanisms in a variety of diseases such as neurodegenerative disorders, diabetes mellitus, inflammatory bowel diseases, epilepsy, cancer, etc. Several members of the TRP family, TRPV1-4, TRPM8, and TRPA1, also called 'ThermoTRPs,' are involved in the detection of temperature changes, thus acting as the molecular thermometers of our body. They are also polymodal nociceptors that integrate painful stimuli such as noxious temperatures and chemical insults. For example, the TRPV1 channel mediates thermal hyperalgesia and pain induced by capsaicin and acid. TRPA1 is a nociceptor that integrates many noxious environmental stimuli including oxidants and electrophilic agents. Gene deletion animals have been created to study the role of TRP channels in pain and nociception; involvement of TRPV1, TRPV3, TRPV4, and TRPA1 in nociception has been confirmed (Hu et al., 2012).

A class of ion channels that belongs to the transient receptor potential (TRP) superfamily and is present in specialized neurons are temperature detectors. These channels are classified into subfamilies, namely canonical (TRPC), melastatin (TRPM), ankyrin (TRPA), and vanilloid (TRPV). Some of these channels are activated by heat (TRPM2/4/5, TRPV1-4), while others by cold (TRPA1, TRPC5, and TRPM8) (Baez et al. 2014). These channels resemble voltage-dependent K+ channels, with their subunits containing six transmembrane segments that form tetramers. Thermal TRP channels are polymodal receptors that can be activated by temperature, voltage, pH, lipids, and agonists. Their high temperature sensitivity is due to a large enthalpy change ( approximately 100 kcal/mol), which is about five times the enthalpy change in voltage-dependent gating. Pi-helices in TRP channels probably function in gating (Zubcevic and Lee 2019).

TRPV cation channels are polymodal sensors involved in a variety of physiological processes. TRPV2 is regulated by temperature, ligands such as probenecid and cannabinoids, and lipids. It may play a role in somatosensation, osmosensation and innate immunity. Zubcevic et al. 2016 presented the atomic model of rabbit TRPV2 in its putative desensitized state, as determined by cryo-EM at 4 Å resolution. TMS6 (S6), which is involved in gate opening, adopts a conformation different from the one observed in TRPV1. Structural comparisons of TRPV1 and TRPV2 indicate that a rotation of the ankyrin-repeat domain is coupled to pore opening via the TRP domain, and this pore opening can be modulated by rearrangements in the secondary structure of S6. Non-canonical helical transitions and conformational switching are associated with characteristic regions of flexibility and disorder indices in both TRP and Kv channels (García-Morales and Balleza 2023). Some regions are flexible and disorder, and these regions with potential functional dynamism, and these regions can undergo conformational rearrangements that occur during ligand binding events, the compaction, and refolding of the outer pore loops in several TRP channels, as well as the well-known S4 motion in Kv channels (García-Morales and Balleza 2023). Modulation of the functions of TRPV1 and TRPA1 channels by sea anemones' peptides enhances the viability of the SH-SY5Y cell model of Parkinson's disease (Kolesova et al. 2023).

Plasma membrane ion channels, and in particular TRPC channels, need a specific membrane environment and association with scaffolding, signaling, and cytoskeleton proteins in order to play their important functional roles. TRPC proteins are incorporated into macromolecular complexes including Ca2+ signaling proteins and proteins involved in vesicle trafficking, cytoskeletal interactions, and scaffolding. Association of TRPC with calmodulin (CaM), IP3R, PMCA, Gq/11, RhoA, and a variety of scaffolding proteins has been demonstrated. The interactions between TRPC channels and adaptor proteins determines their modes of regulation as well as their cellular localizations and functions. Adaptor proteins are involved in assembling Ca2+signaling complexes, in the correct sub-cellular localization of protein partners, and in the regulation of TRPC channelosome.The S4 - S5 linker is the gear box of TRP channel gating, and many pathogenic mutations occur in this region (Hofmann et al. 2017). High resolution structures are known for TRPV1, TRPV2, TRPV6, TRPA1, and TRPP2 (Hofmann et al. 2017).

Mechanosensory transduction for senses such as proprioception, touch, balance, acceleration, hearing and pain relies on mechanotransduction channels, which convert mechanical stimuli into electrical signals in specialized sensory cells. There are two major models. One is the membrane-tension model: force applied to the membrane generates a change in membrane tension that is sufficient to gate the channel, as in bacterial MscL channels (TC# 1.A.22) and certain eukaryotic potassium channels (TC# 1.A.1). The other is the tether model: force is transmitted via a tether to gate the channel. The transient receptor potential (TRP) channel NOMPC is important for mechanosensation-related behaviours such as locomotion, touch and sound sensation across different species including Caenorhabditis elegans, Drosophila and zebrafish. NOMPC is the founding member of the TRPN subfamily, and is thought to be gated by tethering of its ankyrin repeat domain to microtubules of the cytoskeleton (Jin et al. 2017).

The generalized transport reaction catalyzed by TRP-CC family members is:

Ca2+ (out) ⇌ Ca2+ (in)

or

C+ and Ca2+ (out) ⇌ C+ and Ca2+ (in).